Candidate Homo sapiens genes, from OCR of the figure and alias matching: ATR, ATM, CHEK2, TRA-TGC7-1, CHEK1

Caption: Model for checkpoint signaling by S. cerevisiae checkpoint kinases. DNA damage activates Mec1 and Tel1 kinases, which directly and indirectly control a web of secondary kinases (Rad53, Dun1, and Chk1) and effector targets (1 to 5). Kinases involving trans-phosphorylation and autophosphorylation are activated (not shown for all kinases). After Rad53 is activated, one or several phosphorylated residues become a recognition motif for the Dun1 FHA domain. The ensuing transient association between the two kinases leads to trans-phosphorylation of Dun1 by Rad53. Activated Dun1 kinase may have specific effectors (target 3), or target overlap with Rad53 kinase may lead to additional signal amplification (target 2). A postulated Rad53-independent pathway of Dun1 activation is indicated as Mec1/Tel1 controlling Dun1 kinase in a direct or indirect fashion. The mechanism of this pathway is not understood, but it may lead to signal-specific targeting of specific effectors (target 4). For details, see text.
Paper: Direct Kinase-to-Kinase Signaling Mediated by the FHA Phosphoprotein Recognition Domain of the Dun1 DNA Damage Checkpoint Kinase. Vladimir I. Bashkirov, et al. Mol Cell Biol. 2003 Feb;23(4):1441-1452. PMC141154, F6
Pathway figure: Model for checkpoint signaling by S
